MNXR205034: reaction in the MetaNetX namespace

Reaction: Fatty-Acid-Ld-Tg1-Pool + glycerol = Monoacylglycerol-Chylomicron-Pool + H2O
Not balanced or not checked.
Compounds:
- Fatty-Acid-Ld-Tg1-Pool (MNXM1563674; vmhM:HC02065), CHO2*, charge 0, SMILES [*]C(=O)O
- glycerol (MNXM89612; chebi:17754), C3H8O3, charge 0, SMILES OCC(O)CO
- Monoacylglycerol-Chylomicron-Pool (MNXM1563735; vmhM:M00503), C4H7O4*, charge 0, SMILES [*]C(=O)OCC(O)CO
- H2O (WATER; mnx:WATER), H2O, charge 0, SMILES [H]O[H]

The same reaction in each source database:
- VMH HMR_0005: Water + Monoacylglycerol-Chylomicron-Pool => Glycerol + Fatty-Acid-Ld-Tg1-Pool
